CEACAM6: pathway-derived functional interactions
Reactome functional interaction network. Organism: Homo sapiens.

CEACAM6 acts on [activation] FN1, ITGA5, ITGB1.
CEACAM6 is acted on by [expression control] BCLAF1, MEF2A, NFKB1, STAT3, USF1, USF2.